MNXR114306: 1-acyl-2-oleoyl-sn-glycero-3-phosphocholine,ferrocytochrome-b5:oxygen oxidoreductase (12-hydroxylating)

Reaction: 1-Acyl-2-[(12R)-12-hydroxyoleoyl]-sn-glycero-3-phosphocholine (MNXM165458) + 2 Ferricytochrome b5 (MNXM726598) + H2O (WATER) = 2 Ferrocytochrome b5 (MNXM726616) + 1-Acyl-2-oleoyl-sn-glycero-3-phosphocholine (MNXM732552) + O2 (MNXM735438)
Not balanced or not checked.
EC numbers: 1.14.18.4 (phosphatidylcholine 12-monooxygenase)

The same reaction in each source database:
- KEGG R11002 (1-acyl-2-oleoyl-sn-glycero-3-phosphocholine,ferrocytochrome-b5:oxygen oxidoreductase (12-hydroxylating)): 1-Acyl-2-oleoyl-sn-glycero-3-phosphocholine + 2 Ferrocytochrome b5 + Oxygen + 2 H+ <=> 1-Acyl-2-[(12R)-12-hydroxyoleoyl]-sn-glycero-3-phosphocholine + 2 Ferricytochrome b5 + H2O
